References for The SV40 Virus Viroporin VP2 (SV40 VP2) Family (TC 1.A.83)
============================================================

Chen, X.S., T. Stehle, and S.C. Harrison. (1998). Interaction of polyomavirus internal protein VP2 with the major capsid protein VP1 and implications for participation of VP2 in viral entry. EMBO. J. 17: 3233-3240.
Giorda KM., Raghava S., Zhang MW. and Hebert DN. (2013). The viroporin activity of the minor structural proteins VP2 and VP3 is required for SV40 propagation. J Biol Chem. 288(4):2510-20.
Raghava, S., K.M. Giorda, F.B. Romano, A.P. Heuck, and D.N. Hebert. (2011). The SV40 late protein VP4 is a viroporin that forms pores to disrupt membranes for viral release. PLoS Pathog 7: e1002116.
Raghava, S., K.M. Giorda, F.B. Romano, A.P. Heuck, and D.N. Hebert. (2013). SV40 late protein VP4 forms toroidal pores to disrupt membranes for viral release. Biochemistry 52: 3939-3948.
Scott, C. and S. Griffin. (2015). Viroporins: structure, function and potential as antiviral targets. J Gen Virol 96: 2000-2027.